Pathway figure: Schematic illustration of the major HCV proteins and corresponding targets, by which HCV modulates the TGF‐B signaling pathway
Paper: Viruses as key modulators of the TGF‐β pathway; a double‐edged sword involved in cancer. Habibollah Mirzaei, et al. Rev Med Virol. 2018 Mar;28(2):e1967. PMC7169117, F2
Possible Homo sapiens genes, matched automatically to the figure's text: SMURF2, SMAD3, PTEN

Caption: A schematic illustration of the major HCV proteins and corresponding targets, by which HCV modulates the TGF‐β signaling pathway
